SynGO synapse annotation of GPER1
GO-CAM causal activity model. Organism: Macaca mulatta.
Rationale: Fig.3: "Densities of GPER1 immunogold particles in the presynaptic and postsynaptic compartments" Fig.4: "Subcellular synaptic distribution of GPER1 immunogold particles" - "GPER1 was also highly enriched in the plasmalemmal domains of both terminals and spines, as well as in the cytoplasmic and synaptic (comprised of both the PSD and bordering perisynaptic region) domains of spines. " Discussion: "The localization of GPER1 to dendritic spines, and to axon terminals where it was markedly abundant, is consistent with studies in rodent forebrain (Akama et al. 2013; Almey et al. 2014; Waters et al. 2015). Within these compartments, GPER1 was distributed to the plasmalemmal and cytoplasmic domains; to the postsynaptic density and its subjacent subsynaptic zone; and, to the active zone and presynaptic mitochondria. Many cytoplasmic GPER1 gold particles were associated with membranous structures, such as synaptic vesicles in the axon terminals and the spine apparatus postsynaptically. Such highly diversified subcellular localizations suggest that GPER1 mediates the complex activities of estrogen within the synapse, as well as other spine and terminal domains." - Based on the known transmembrane topology of the protein, the "integral component of ... membrane" term was chosen.. Experimental description: - "Thirteen young adult (mean ± SEM, 10.37 ± 0.65 years old) and 13 aged (mean ± SEM, 24.99 ± 0.70 years old) female rhesus monkeys (Macaca mulatta) "
Gene products: GPER1

Annotated activities:
1. activity of GPER1 [electron microscopy, immunodetection assay: PMID 26941383]
   occurs in: postsynaptic membrane (part of glutamatergic synapse (part of neocortex)) [PMID 26941383]